SCML1: innate immunity interactions
Curated in InnateDB. Organism: Homo sapiens.

SCML1 interacts with ELAVL1 (physical association; SCML1 rna). anti bait coimmunoprecipitation, epithelial cell, cervical cancer cell line, PMID 19322201